Reaction catalysed:
- 2'-dehydrokanamycin A + NADPH + H(+) = kanamycin A + NADP(+)
Rhea reactions: 2'-dehydrokanamycin A + NADPH + H(+) = kanamycin A + NADP(+) (RHEA:35835)
Pathways recorded on its proteins:
- Antibiotic biosynthesis; kanamycin biosynthesis (1)

Swiss-Prot proteins (1 in 1 organisms):
- Streptomyces kanamyceticus: kanK (Q2MFU6)

This is EC 1.1.1.355, 2'-dehydrokanamycin reductase.
Class: Oxidoreductases (EC 1.-.-.-) > Acting on the CH-OH group of donors (EC 1.1.-.-) > With NAD(+) or NADP(+) as acceptor (EC 1.1.1.-)
Comments:
- Found in the bacterium Streptomyces kanamyceticus where it is involved in the conversion of kanamycin B to kanamycin A.
